Distinct modes of collagen type I proteolysis by matrix metalloproteinase (MMP) 2 and membrane type I MMP during the migration of a tip endothelial cell: insights from a computational model (CellML model, repository ModelEngineering/ExplorerSB)

Publication: PMID 16005020

This version of the model has been checked in COR and PCEnv and it runs - possibly replicating the published results. The units have been checked and they are consistent.
The formation of new biological vessels requires the coordinated assembly of a proliferating syncytium of endothelial cells (EC) at different developmental stages. Angiogenesis may also be an essential mechanism of blood vessel remodelling which occurs during a diverse range of physiological processes; including tissue regeneration following injury and new vessel formation during muscle exercise. It can also occur under pathological conditions such as atherosclerosis and the vascularisation of cancerous tumours.
Matrix metalloproteinases (MMPs) are a family of enzymes responsible for the proteolytic processing of extracellular matrix (ECM) structural proteins. During angiogenesis MMPs are expressed by a single endothelial cell at the tip of the new vessel. These enzymes manifest a proteolytic activity that allows the cells of the new vessle to penetrate the ECM. In the mathematical model presented here, Karagiannis and Popel investigate the proteolytic potential of such a tip endothelial cell. The model authors suggest this model provides a foundation for future quantitative studies of angiogenesis in ECMs of different compositions. The model is described in more detail in the figure below:
The complete original paper reference is cited below:
Distinct modes of collagen type I proteolysis by matrix metalloproteinase (MMP) 2 and membrane type I MMP during the migration of a tip endothelial cell: insights from a computational model, Emmanouil D. Karagiannis and Aleksander S. Popel, 2006, The Journal of Theoretical Biology , 238, 124-145. (Full text and PDF versions of the article are available to subscribers on The Journal of Theoretical Biology website.) PubMed ID: 16005020

Component Model
  values: kM2T2_on = 5.9e+06 second order rate constant, kM2T2_off = 6.3 first order rate constant, kM2T2_iso = 33 first order rate constant, kM2T2_negativeiso = 2e-08 first order rate constant, kM2C1_on = 2600 second order rate constant, kM2C1_off = 0.0021 first order rate constant, kM2C1_cat = 0.0045 first order rate constant, kMT1T2_on = 2.98e+06 second order rate constant, kMT1T2_off = 0.202 first order rate constant, kMT1T2M2pro_on = 140000 second order rate constant, kMT1T2M2pro_off = 0.0047 first order rate constant, kM2_act = 0.02 first order rate constant, kMT1_shedeff = 2800 second order rate constant, kMT1C1_cat = 0.00197 first order rate constant, kMT1C1_on = 1000 second order rate constant, kMT1C1_off = 1 first order rate constant, kMT1T2M2proMT1_on = 3000 second order rate constant, kMT1T2M2proMT1_off = 0.0009 first order rate constant, M2T2 = 7.2e-09 M, M2C1 = 8.5e-06 M, MT1T2 = 1.39e-09 M, MT1T2M2proMT1 = 5.6e-10 M, MT1C1 = 2.9e-06 M, M2 = 0 M, MT1 = 0 M, M2_p = 0 M, T2 = 0 M, C1_D = 0 M, C1 = 0 M, MT1_cat = 0 M, MT1_t = 0 M, MT1T2M2pro = 0 M, qMT1 = 0 flux, qT2 = 0 flux, qpro = 0 flux, MT1T2_star = 0 um, M2T2_star = 0 um
  d(M2)/dt = (-kM2T2_on) * M2 * T2 + kM2T2_off * M2T2 - kM2C1_on * M2 * C1 + (kM2C1_off + kM2C1_cat) * M2C1 + kM2_act * MT1T2M2proMT1
  d(MT1)/dt = qMT1 - kMT1_shedeff * MT1 * MT1 - kMT1T2_on * MT1 * T2 + kMT1T2_off * MT1T2 - kMT1C1_on * MT1 * C1 + (kMT1C1_off + kMT1C1_cat) * MT1C1 - kMT1T2M2proMT1_on * MT1 * MT1T2M2pro + kMT1T2M2proMT1_off * MT1T2M2proMT1 + kM2_act * MT1T2M2proMT1
  d(MT1_t)/dt = kMT1_shedeff * MT1 * MT1
  d(MT1C1)/dt = kMT1C1_on * MT1 * C1 - (kMT1C1_off + kMT1C1_cat) * MT1C1
  d(MT1T2)/dt = kMT1T2_on * MT1 * T2 - kMT1T2_off * MT1T2 - kMT1T2M2pro_on * MT1T2 * M2_p + kMT1T2M2pro_off * MT1T2M2pro
  d(MT1T2M2pro)/dt = kMT1T2M2pro_on * MT1T2 * M2_p - kMT1T2M2pro_off * MT1T2M2pro - kMT1T2M2proMT1_on * MT1 * MT1T2M2pro + kMT1T2M2proMT1_off * MT1T2M2proMT1
  d(MT1T2M2proMT1)/dt = kMT1T2M2proMT1_on * MT1 * MT1T2M2pro - kMT1T2M2proMT1_off * MT1T2M2proMT1 - kM2_act * MT1T2M2proMT1
  d(C1)/dt = (-kMT1C1_on) * MT1 * C1 + kMT1C1_off * MT1C1 - kM2C1_on * M2 * C1 + kM2C1_off * M2C1
  d(C1_D)/dt = kM2C1_cat * M2C1 + kMT1C1_cat * MT1C1
  d(MT1_cat)/dt = kMT1_shedeff * MT1 * MT1
  d(T2)/dt = (-kM2T2_on) * M2 * T2 + kM2T2_off * M2T2 + qT2 - kMT1T2_on * MT1 * T2 + kMT1T2_off * MT1T2
  d(M2_p)/dt = qpro - kMT1T2M2pro_on * MT1T2 * M2_p + kMT1T2M2pro_off * MT1T2M2pro
  d(M2T2)/dt = kM2T2_on * M2 * T2 - kM2T2_off * M2T2 - kM2T2_iso * M2T2 + kM2T2_negativeiso * M2T2_star
  d(M2T2_star)/dt = kM2T2_iso * M2T2 - kM2T2_negativeiso * M2T2_star
  d(M2C1)/dt = kM2C1_on * M2 * C1 - (kM2C1_off + kM2C1_cat) * M2C1
  d(MT1T2_star)/dt = kM2_act * MT1T2M2proMT1